MAP4K1 (Homo sapiens): relations recorded in HumanCyc
Pathway Commons derived these pairs by rule from the database's reactions. Any PMIDs belong to those reactions, and may not test the pair.

MAP4K1 catalyses a step that follows the step catalysed by OGA [PMID 11788610].